Kinetic measurements of one enzymatic reaction
Acanthamoeba polyphaga mimivirus: nucleoside-diphosphate kinase (EC 2.7.4.6), NDK (Q5UQL3). Source: The nucleoside diphosphate kinase from mimivirus: a peculiar affinity for deoxypyrimidine nucleotides (PMID 16957983).
  - forward direction; cofactor Mg2+; rate law Michaelis-Menten; recombinant; pH 7.5; concentration(ATP) 0.001 M, Vmax 1.833e-06 M s^-1, concentration(Mg2+) 0.005 M, Km(UDP) 0.0001 M, concentration(unknown compound) 0.00065 mg/ml
  - reverse direction; cofactor Mg2+; rate law Michaelis-Menten; recombinant; pH 7.5; concentration(unknown compound) 0.00065 mg/ml, concentration(ADP) 1.5e-05 M, Vmax 6.833e-07 M s^-1, Km(UTP) 0.00011 M, concentration(Mg2+) 0.005 M
Rattus norvegicus: nucleoside-diphosphate kinase (EC 2.7.4.6), Nme2 (P19804). Source: Membrane-associated nucleoside diphosphate kinase from rat liver. Purification, characterization, and comparison with cytosolic enzyme (PMID 2832402).
  - forward direction; tissue liver; pH 7.4, 37 °C; Km(UDP) 0.00016 M, concentration(ATP) 0.001 M
Rattus norvegicus: nucleoside-diphosphate kinase (EC 2.7.4.6), Nme1 (Q05982). Source: Membrane-associated nucleoside diphosphate kinase from rat liver. Purification, characterization, and comparison with cytosolic enzyme (PMID 2832402).
  - forward direction; tissue liver; pH 7.4, 37 °C; Km(UDP) 0.00019 M, concentration(ATP) 0.001 M
Saccharomyces cerevisiae: enzyme.
  - forward direction
Saccharomyces cerevisiae: nucleoside-diphosphate kinase (EC 2.7.4.6).
  - forward direction; rate law Noncompetitive product inhibition; pH 8, 30 °C; concentration(unknown compound) 3.2e-06 mg/ml, Ki(UTP) 0.00035 ± 9e-05 M, concentration(UDP) 5e-05 to 0.0002 M, concentration(ATP) 0.003 M, concentration(UTP) 0 to 0.0012 M, Km(UDP) 4.3e-05 ± 1e-06 M, Vmax 0.09833 ± 0.003333 mol s^-1 g^-1
  - forward direction; rate law Competitive product inhibition; pH 8, 30 °C; concentration(UDP) 5e-05 to 0.0002 M, concentration(ADP) 0 to 0.00015 M, concentration(unknown compound) 3.2e-06 mg/ml, Vmax 0.09833 ± 0.003333 mol s^-1 g^-1, Km(UDP) 4.3e-05 ± 1e-06 M, Ki(ADP) 5.7e-05 ± 3e-06 M, concentration(ATP) 0.003 M
  - reverse direction; rate law Competitive substrate inhibition; pH 8, 30 °C; Km(ADP) 5e-05 ± 2e-06 M, Ki(ADP) 0.00014 ± 2e-05 M, Km(UTP) 0.00025 ± 1e-05 M, Vmax 0.085 ± 0.001667 mol s^-1 g^-1, concentration(unknown compound) 3.2e-06 mg/ml
  - reverse direction; rate law Competitive substrate inhibition; pH 8, 30 °C; Km(ADP) 5e-05 ± 2e-06 M, Ki(UTP) 0.0027 M, Vmax 0.085 ± 0.001667 mol s^-1 g^-1, concentration(unknown compound) 3.2e-06 mg/ml, Km(UTP) 0.00025 ± 1e-05 M
  - forward direction; rate law Competitive substrate inhibition; pH 8, 30 °C; Km(ATP) 0.00031 ± 1e-05 M, concentration(unknown compound) 3.2e-06 mg/ml, Ki(ATP) 0.0031 M, concentration(UDP) 0.001 to 0.004 M, concentration(ATP) 0.001 to 0.004 M, Vmax 0.09833 ± 0.003333 mol s^-1 g^-1, Km(UDP) 4.3e-05 ± 1e-06 M
  - forward direction; rate law Competitive substrate inhibition; pH 8, 30 °C; Ki(UDP) 0.00078 ± 0.0001 M, concentration(unknown compound) 3.2e-06 mg/ml, concentration(ATP) 0.001 to 0.004 M, Km(ATP) 0.00031 ± 1e-05 M, Vmax 0.09833 ± 0.003333 mol s^-1 g^-1, Km(UDP) 4.3e-05 ± 1e-06 M, concentration(UDP) 0.001 to 0.004 M
  - reverse direction; rate law Ping Pong; pH 8, 30 °C; concentration(unknown compound) 3.2e-06 mg/ml, Km(ADP) 5e-05 ± 2e-06 M, Vmax 0.085 ± 0.001667 mol s^-1 g^-1, Km(UTP) 0.00025 ± 1e-05 M
  - forward direction; rate law Ping Pong; Km(UDP) 4.3e-05 ± 1e-06 M, Km(ATP) 0.00031 ± 1e-05 M, concentration(unknown compound) 3.2e-06 mg/ml, concentration(UDP) 8e-05 to 0.001 M, concentration(ATP) 0 to 0.004 M, Vmax 0.09833 ± 0.003333 mol s^-1 g^-1
  - reverse direction; rate law Noncompetitive product inhibition; pH 8, 30 °C; Km(UTP) 0.00025 ± 1e-05 M, Ki(UDP) 4e-05 ± 1e-06 M, Vmax 0.085 ± 0.001667 mol s^-1 g^-1, concentration(unknown compound) 3.2e-06 mg/ml
  - reverse direction; rate law Noncompetitive product inhibition; pH 8, 30 °C; Vmax 0.085 ± 0.001667 mol s^-1 g^-1, Km(ADP) 5e-05 ± 2e-06 M, Ki(ATP) 0.00021 ± 4e-05 M, concentration(unknown compound) 3.2e-06 mg/ml
  - forward direction; rate law Noncompetitive product inhibition; pH 8, 30 °C; Km(ATP) 0.00031 ± 1e-05 M, Ki(ADP) 5.7e-05 ± 3e-06 M, Vmax 0.09833 ± 0.003333 mol s^-1 g^-1, concentration(unknown compound) 3.2e-06 mg/ml
  - forward direction; rate law Competitive product inhibition; pH 8, 30 °C; Km(ATP) 0.00031 ± 1e-05 M, concentration(unknown compound) 3.2e-06 mg/ml, Ki(UTP) 0.00035 ± 9e-05 M, Vmax 0.09833 ± 0.003333 mol s^-1 g^-1
  - reverse direction; rate law Competitive product inhibition; pH 8, 30 °C; Vmax 0.085 ± 0.001667 mol s^-1 g^-1, concentration(unknown compound) 3.2e-06 mg/ml, Ki(UDP) 4e-05 ± 1e-06 M, Km(ADP) 5e-05 ± 2e-06 M
  - reverse direction; rate law Competitive product inhibition; pH 8, 30 °C; Km(UTP) 0.00025 ± 1e-05 M, Vmax 0.085 ± 0.001667 mol s^-1 g^-1, Ki(ATP) 0.00021 ± 4e-05 M, concentration(unknown compound) 3.2e-06 mg/ml
  - reverse direction; rate law Michaelis-Menten; pH 7.5; concentration(unknown compound) 0.00065 mg/ml, concentration(ADP) 1.5e-05 M, Vmax 1.25e-06 M s^-1, concentration(Mg2+) 0.005 M, Km(UTP) 0.00014 M
Saccharomyces cerevisiae: nucleoside-diphosphate kinase (EC 2.7.4.6), YNK1 (P36010). Source: Saccharomyces cerevisiae nucleoside-diphosphate kinase: purification, characterization, and substrate specificity (PMID 1659321).
  - forward direction; rate law Michaelis-Menten; pH 7.8, 37 °C; concentration(UDP) 0.0001 to 0.0005 M, Vmax/Km(UDP) 7.883 s^-1, Km(UDP) 0.00028 M, concentration(unknown compound) 5e-08 mg/ml, concentration(ATP) 0.002 to 0.005 M, Vmax 8.833e-11 mol/s
Saccharomyces cerevisiae: nucleoside-diphosphate kinase (EC 2.7.4.6), YNK1 (P36010). Source: The nucleoside diphosphate kinase from mimivirus: a peculiar affinity for deoxypyrimidine nucleotides (PMID 16957983).
  - forward direction; cofactor Mg2+; rate law Michaelis-Menten; pH 7.5; concentration(Mg2+) 0.005 M, Km(UDP) 0.00069 M, concentration(unknown compound) 0.00065 mg/ml, Vmax 6.667e-06 M s^-1, concentration(ATP) 0.001 M

Reaction: ATP + UDP <-> ADP + UTP (SABIO-RK)